Phosphopentomutase (gene DEOB, UniProt B9E8I3, HMDBP12282); also called Phosphodeoxyribomutase

Organism: Macrococcoides caseolyticum JCSC5402
EC: 5.4.2.7
Specific function: Phosphotransfer between the C1 and C5 carbon atoms of pentose.
Domains: Metalloenzyme (PF01676)

Associated metabolites
2-Deoxy-D-ribose

Pathways
5-phospho-alpha-D-ribose 1-diphosphate biosynthesis; pentose phosphate pathway; Purine metabolism (map00230)

Gene Ontology
Biological process: deoxyribonucleotide catabolic process; 5-phosphoribose 1-diphosphate biosynthetic process; cellular metabolic compound salvage
Cellular component: cytoplasm
Molecular function: magnesium ion binding; manganese ion binding; phosphopentomutase activity

References
PMID 19074389